nickel chloride (part 3 of 3)
Homo sapiens, Comparative Toxicogenomics Database, MeSH C022838

- [lead acetate co-treated with methylmercuric chloride co-treated with nickel chloride] results in increased cell death, in Liver, Cell Line (PMID 26865462)
- [methylmercuric chloride co-treated with Cadmium Chloride co-treated with lead acetate co-treated with nickel chloride] results in increased cell death, in Liver, Cell Line (PMID 26865462)
- [nickel chloride co-treated with Cadmium Chloride] results in increased cell death, in Liver, Cell Line (PMID 26865462)
- nickel chloride promotes the reaction [cobaltous chloride results in increased cell death], in Lung, Cell Line (PMID 22172632)
- [nickel chloride results in increased abundance of Nickel] which results in increased cell death, in Lung, Cell Line, Tumor (PMID 30724446)
- nickel chloride results in increased cell death, in Human Umbilical Vein Endothelial Cells (PMID 24080332)
- nickel chloride results in increased cell death, in Lung, Cell Line (PMID 22172632)
- nickel chloride results in increased cell death, in Gingiva, Fibroblasts, Cells, Cultured (PMID 22770624)
- nickel chloride results in increased cell death, in Liver, Cell Line (PMID 26865462)
- [Potassium Dichromate co-treated with Cadmium Chloride co-treated with nickel chloride co-treated with lead acetate co-treated with Zinc Sulfate co-treated with Copper Sulfate co-treated with manganese chloride] results in increased cell death, in Liver, Cell Line (PMID 26865462)
- [Potassium Dichromate co-treated with methylmercuric chloride co-treated with Cadmium Chloride co-treated with nickel chloride co-treated with lead acetate co-treated with Copper Sulfate co-treated with manganese chloride] results in increased cell death, in Liver, Cell Line (PMID 26865462)
- [Potassium Dichromate co-treated with methylmercuric chloride co-treated with Cadmium Chloride co-treated with nickel chloride co-treated with lead acetate co-treated with Copper Sulfate] results in increased cell death, in Liver, Cell Line (PMID 26865462)
- [Potassium Dichromate co-treated with methylmercuric chloride co-treated with Cadmium Chloride co-treated with nickel chloride co-treated with lead acetate co-treated with manganese chloride] results in increased cell death, in Liver, Cell Line (PMID 26865462)
- [Potassium Dichromate co-treated with methylmercuric chloride co-treated with Cadmium Chloride co-treated with nickel chloride co-treated with lead acetate co-treated with Zinc Sulfate co-treated with Copper Sulfate co-treated with manganese chloride] results in increased cell death, in Liver, Cell Line (PMID 26865462)
- [Potassium Dichromate co-treated with methylmercuric chloride co-treated with Cadmium Chloride co-treated with nickel chloride co-treated with lead acetate co-treated with Zinc Sulfate co-treated with Copper Sulfate] results in increased cell death, in Liver, Cell Line (PMID 26865462)
- [Potassium Dichromate co-treated with methylmercuric chloride co-treated with Cadmium Chloride co-treated with nickel chloride co-treated with lead acetate co-treated with Zinc Sulfate co-treated with manganese chloride] results in increased cell death, in Liver, Cell Line (PMID 26865462)
- [Potassium Dichromate co-treated with methylmercuric chloride co-treated with Cadmium Chloride co-treated with nickel chloride co-treated with lead acetate co-treated with Zinc Sulfate] results in increased cell death, in Liver, Cell Line (PMID 26865462)
- [Potassium Dichromate co-treated with methylmercuric chloride co-treated with Cadmium Chloride co-treated with nickel chloride co-treated with lead acetate] results in increased cell death, in Liver, Cell Line (PMID 26865462)
- [Potassium Dichromate co-treated with methylmercuric chloride co-treated with Cadmium Chloride co-treated with nickel chloride co-treated with Zinc Sulfate co-treated with Copper Sulfate co-treated with manganese chloride] results in increased cell death, in Liver, Cell Line (PMID 26865462)
- [Potassium Dichromate co-treated with methylmercuric chloride co-treated with nickel chloride co-treated with lead acetate co-treated with Zinc Sulfate co-treated with Copper Sulfate co-treated with manganese chloride] results in increased cell death, in Liver, Cell Line (PMID 26865462)
- Apigenin inhibits the reaction [nickel chloride results in increased cell migration], in A549 Cells (PMID 30016632)
- Apigenin inhibits the reaction [nickel chloride results in increased cell migration], in Lung, Cell Line, Tumor (PMID 30016632)
- chrysin inhibits the reaction [nickel chloride results in increased cell migration], in A549 Cells (PMID 30016632)
- chrysin inhibits the reaction [nickel chloride results in increased cell migration], in Lung, Cell Line, Tumor (PMID 30016632)
- Curcumin inhibits the reaction [nickel chloride results in increased cell migration], in A549 Cells (PMID 30016632)
- Curcumin inhibits the reaction [nickel chloride results in increased cell migration], in Lung, Cell Line, Tumor (PMID 30016632)
- ethyl 6-(N-(2-chloro-4-fluorophenyl)sulfamoyl)cyclohex-1-ene-1-carboxylate inhibits the reaction [nickel chloride results in increased cell migration], in A549 Cells (PMID 30016632)
- ethyl 6-(N-(2-chloro-4-fluorophenyl)sulfamoyl)cyclohex-1-ene-1-carboxylate inhibits the reaction [nickel chloride results in increased cell migration], in Lung, Cell Line, Tumor (PMID 30016632)
- Luteolin inhibits the reaction [nickel chloride results in increased cell migration], in A549 Cells (PMID 30016632)
- Luteolin inhibits the reaction [nickel chloride results in increased cell migration], in Lung, Cell Line, Tumor (PMID 30016632)
- nickel chloride results in increased cell migration, in A549 Cells (PMID 30016632)
- nickel chloride results in increased cell migration, in Lung, Cell Line, Tumor (PMID 30016632)
- Quercetin inhibits the reaction [nickel chloride results in increased cell migration], in A549 Cells (PMID 30016632)
- Quercetin inhibits the reaction [nickel chloride results in increased cell migration], in Lung, Cell Line, Tumor (PMID 30016632)
- SC 514 inhibits the reaction [nickel chloride results in increased cell migration], in A549 Cells (PMID 30016632)
- nickel chloride results in decreased cell population proliferation, in Monocytes, Cell Line, Tumor (PMID 25458486)
- nickel chloride results in decreased cell population proliferation, in Blood, Cells, Cultured (PMID 25458486)
- nickel chloride results in decreased cell population proliferation, in Monocytes, Dendritic Cells, Cells, Cultured (PMID 25458486)
- nickel chloride results in decreased cell population proliferation, in Macrophages, Cell Line (PMID 26044615)
- nickel chloride results in decreased cell population proliferation, in Gingiva, Fibroblasts, Cells, Cultured (PMID 22770624)
- nickel chloride results in decreased cell population proliferation, in Tooth, Periodontal Ligament, Cells, Cultured (PMID 22770624)
- [Phloretin co-treated with ferulic acid co-treated with tetrahydrocurcumin] inhibits the reaction [nickel chloride results in decreased cell population proliferation], in Gingiva, Fibroblasts, Cells, Cultured (PMID 22770624)
- Butylated Hydroxytoluene inhibits the reaction [nickel chloride results in decreased cell redox homeostasis], in Lymphocytes (PMID 28774209)
- nickel chloride results in decreased cell redox homeostasis, in Lymphocytes (PMID 28774209)
- Acetylcysteine inhibits the reaction [[nickel chloride results in increased abundance of Nickel] which results in decreased cellular metabolic process], in Bronchi, Epithelial Cells, Cell Line (PMID 31943712)
- nickel chloride results in decreased cellular metabolic process, in THP-1 Cells (PMID 33774146)
- nickel chloride results in decreased cellular metabolic process, in Blood, Leukocytes, Mononuclear (PMID 33774146)
- [nickel chloride results in increased abundance of Nickel] which results in decreased cellular metabolic process, in Bronchi, Epithelial Cells, Cell Line (PMID 31943712)
- Resveratrol inhibits the reaction [[nickel chloride results in increased abundance of Nickel] which results in decreased cellular metabolic process], in Bronchi, Epithelial Cells, Cell Line (PMID 31943712)
- nickel chloride results in increased cellular response to X-ray, in Lung, Cell Line, Tumor (PMID 28472268)
- nickel chloride results in increased cellular response to X-ray, in Lung, Epithelium, Cell Line (PMID 28472268)
- [nickel chloride results in increased cellular response to X-ray] which results in increased positive regulation of cell death, in Lung, Cell Line, Tumor (PMID 28472268)
- [nickel chloride results in increased cellular response to X-ray] which results in increased positive regulation of cell death, in Lung, Epithelium, Cell Line (PMID 28472268)
- [nickel chloride results in increased abundance of Nickel] which results in decreased DNA methylation on cytosine within a CG sequence, in Bronchi, Epithelial Cells, Cell Line (PMID 34571076)
- [[nickel chloride results in increased abundance of Nickel] which results in decreased DNA methylation on cytosine within a CG sequence] which results in decreased methylation of ANGPTL4 promoter, in Bronchi, Epithelial Cells, Cell Line (PMID 34571076)
- nickel chloride results in decreased DNA repair, in Lung, Cell Line, Tumor (PMID 24711049)
- nickel chloride results in increased epithelial to mesenchymal transition, in Bronchi, Epithelial Cells, Cell Line, Transformed (PMID 22648416)
- nickel chloride results in increased fibroblast activation, in Skin, Fibroblasts, Cells, Cultured (PMID 30055191)
- sodium bisulfide inhibits the reaction [nickel chloride results in increased fibroblast activation], in Skin, Fibroblasts, Cells, Cultured (PMID 30055191)
- chromous chloride affects the reaction [nickel chloride results in decreased glutathione peroxidase activity], in Hep G2 Cells (PMID 30389395)
- nickel chloride affects the reaction [chromous chloride results in decreased glutathione peroxidase activity], in Hep G2 Cells (PMID 30389395)
- [nickel chloride co-treated with Nicotine] results in increased interferon-mediated signaling pathway, in Lung, Bronchi, Epithelial Cells, Cell Line (PMID 37951547)
- nickel chloride results in increased interleukin-27 production, in Monocytes, Dendritic Cells, Cells, Cultured (PMID 30421605)
- 2-amino-3-(4'-N,N-bis(2-chloroethyl)amino)phenylpropionic acid N-oxide inhibits the reaction [nickel chloride results in increased lactic acid secretion], in Fibroblasts, Cell Line (PMID 33596451)
- nickel chloride results in increased lactic acid secretion, in Fibroblasts, Cell Line (PMID 33596451)
- Butylated Hydroxytoluene inhibits the reaction [nickel chloride results in increased lipid catabolic process], in Lymphocytes (PMID 28774209)
- chromous chloride affects the reaction [nickel chloride results in increased lipid catabolic process], in Hep G2 Cells (PMID 30389395)
- nickel chloride affects the reaction [chromous chloride results in increased lipid catabolic process], in Hep G2 Cells (PMID 30389395)
- nickel chloride results in increased lipid catabolic process, in Hep G2 Cells (PMID 30389395)
- nickel chloride results in increased lipid catabolic process, in Lymphocytes (PMID 28774209)
- nickel chloride inhibits the reaction [N-Formylmethionine Leucyl-Phenylalanine results in increased manganese ion transmembrane transport], in Neutrophils, Cells, Cultured (PMID 8549643)
- nickel chloride inhibits the reaction [[N-Formylmethionine Leucyl-Phenylalanine results in increased manganese ion transmembrane transport] which results in increased uptake of Manganese], in Neutrophils, Cells, Cultured (PMID 8549643)
- nickel chloride results in increased negative regulation of hydrogen sulfide biosynthetic process, in Skin, Fibroblasts, Cells, Cultured (PMID 30055191)
- nickel chloride results in increased negative regulation of mitotic cell cycle, in B-Lymphocytes, Cell Line, Transformed (PMID 29110037)
- nickel chloride results in increased negative regulation of NF-kappaB transcription factor activity, in Mouth, Epithelial Cells, Cell Line, Tumor (PMID 23844176)
- ABCB1 protein inhibits the reaction [nickel chloride affects positive regulation of apoptotic process], in Madin Darby Canine Kidney Cells (PMID 24448832)
- benzyloxycarbonylvalyl-alanyl-aspartyl fluoromethyl ketone inhibits the reaction [nickel chloride results in increased positive regulation of apoptotic process], in THP-1 Cells (PMID 38104653)
- nickel chloride results in increased positive regulation of apoptotic process, in THP-1 Cells (PMID 38104653)
- benzyloxycarbonylvalyl-alanyl-aspartyl fluoromethyl ketone inhibits the reaction [nickel chloride results in increased positive regulation of cell death], in THP-1 Cells (PMID 38104653)
- nickel chloride results in increased positive regulation of cell death, in Lung, Epithelial Cells, Cell Line, Tumor (PMID 26026961)
- nickel chloride results in increased positive regulation of cell death, in THP-1 Cells (PMID 38104653)
- nickel chloride results in increased positive regulation of cell migration, in Lung, Epithelial Cells, Cell Line, Tumor (PMID 26026961)
- nickel chloride results in increased positive regulation of cell migration, in Skin, Fibroblasts, Cells, Cultured (PMID 30055191)
- RECK protein inhibits the reaction [nickel chloride results in increased positive regulation of cell migration], in Lung, Epithelial Cells, Cell Line, Tumor (PMID 26026961)
- sodium bisulfide inhibits the reaction [nickel chloride results in increased positive regulation of cell migration], in Skin, Fibroblasts, Cells, Cultured (PMID 30055191)
- nickel chloride results in decreased positive regulation of cell motility, in Mouth, Epithelial Cells, Cell Line, Tumor (PMID 23844176)
- CYBB protein promotes the reaction [nickel chloride results in increased positive regulation of cell population proliferation], in Myeloid Cells, Cell Line, Tumor (PMID 25446860)
- diphenyleneiodonium inhibits the reaction [nickel chloride results in increased positive regulation of cell population proliferation], in Myeloid Cells, Cell Line, Tumor (PMID 25446860)
- diphenyleneiodonium inhibits the reaction [nickel chloride results in increased positive regulation of cell population proliferation], in Keratinocytes, Cell Line, Transformed (PMID 25446860)
- HIF1A protein promotes the reaction [nickel chloride results in decreased positive regulation of cell population proliferation], in Lung, Fibroblasts, Cell Line (PMID 28552779)
- nickel chloride results in decreased positive regulation of cell population proliferation, in Lung, Epithelial Cells, Cell Line, Tumor (PMID 28552779)
- nickel chloride results in decreased positive regulation of cell population proliferation, in Lung, Fibroblasts, Cell Line (PMID 28552779)
- nickel chloride results in increased positive regulation of cell population proliferation, in Myeloid Cells, Cell Line, Tumor (PMID 25446860)
- nickel chloride results in increased positive regulation of cell population proliferation, in Keratinocytes, Cell Line, Transformed (PMID 25446860)
- nickel chloride results in increased positive regulation of cell population proliferation, in Skin, Fibroblasts, Cells, Cultured (PMID 30055191)
- HIF1A protein promotes the reaction [nickel chloride results in increased positive regulation of cellular senescence], in Lung, Fibroblasts, Cell Line (PMID 28552779)
- nickel chloride results in increased positive regulation of cellular senescence, in Lung, Fibroblasts, Cell Line (PMID 28552779)
- nickel chloride results in decreased positive regulation of double-strand break repair via homologous recombination, in Lung, Cell Line, Tumor (PMID 28472268)
- nickel chloride results in decreased positive regulation of double-strand break repair via homologous recombination, in Lung, Epithelium, Cell Line (PMID 28472268)
- nickel chloride results in increased positive regulation of double-strand break repair via nonhomologous end joining, in Lung, Cell Line, Tumor (PMID 28472268)
- nickel chloride results in decreased positive regulation of epithelial cell proliferation, in Lung, Epithelium, Cell Line (PMID 28472268)
- nickel chloride results in increased positive regulation of innate immune response, in Foreskin, Keratinocytes, Cells, Cultured (PMID 26456670)
- CYBB protein promotes the reaction [nickel chloride results in increased positive regulation of NAD(P)H oxidase activity], in Myeloid Cells, Cell Line, Tumor (PMID 25446860)
- diphenyleneiodonium inhibits the reaction [nickel chloride results in increased positive regulation of NAD(P)H oxidase activity], in Myeloid Cells, Cell Line, Tumor (PMID 25446860)
- diphenyleneiodonium inhibits the reaction [nickel chloride results in increased positive regulation of NAD(P)H oxidase activity], in Keratinocytes, Cell Line, Transformed (PMID 25446860)
- nickel chloride results in increased positive regulation of NAD(P)H oxidase activity, in Myeloid Cells, Cell Line, Tumor (PMID 25446860)
- nickel chloride results in increased positive regulation of NAD(P)H oxidase activity, in Keratinocytes, Cell Line, Transformed (PMID 25446860)
- NOX4 promotes the reaction [nickel chloride results in increased positive regulation of NAD(P)H oxidase activity], in Keratinocytes, Cell Line, Transformed (PMID 25446860)
- Acetylcysteine inhibits the reaction [nickel chloride results in increased positive regulation of NF-kappaB transcription factor activity], in Lung, Epithelial Cells, Cell Line, Tumor (PMID 26026961)
- nickel chloride results in increased positive regulation of NF-kappaB transcription factor activity, in Lung, Epithelial Cells, Cell Line, Tumor (PMID 26026961)
- nickel chloride results in decreased positive regulation of NIK/NF-kappaB signaling, in Mouth, Epithelial Cells, Cell Line, Tumor (PMID 23844176)
- nickel chloride results in increased positive regulation of protein import into nucleus, in THP-1 Cells (PMID 29355601)
- [nickel chloride results in increased positive regulation of protein import into nucleus] which affects the localization of ARNT protein, in THP-1 Cells (PMID 29355601)
- [nickel chloride results in increased positive regulation of protein import into nucleus] which affects the localization of HIF1A protein, in THP-1 Cells (PMID 29355601)
- Acetylcysteine inhibits the reaction [nickel chloride results in increased positive regulation of reactive oxygen species biosynthetic process], in Lung, Epithelial Cells, Cell Line, Tumor (PMID 26026961)
- MitoTEMPO inhibits the reaction [[Tetradecanoylphorbol Acetate co-treated with nickel chloride] results in increased positive regulation of reactive oxygen species biosynthetic process], in Monocytes, Cell Line, Tumor (PMID 24158569)
- nickel chloride results in increased positive regulation of reactive oxygen species biosynthetic process, in Lung, Epithelial Cells, Cell Line, Tumor (PMID 26026961)
- nickel chloride results in increased positive regulation of reactive oxygen species biosynthetic process, in Skin, Fibroblasts, Cells, Cultured (PMID 30055191)
- sodium bisulfide inhibits the reaction [nickel chloride results in increased positive regulation of reactive oxygen species biosynthetic process], in Skin, Fibroblasts, Cells, Cultured (PMID 30055191)
- [Tetradecanoylphorbol Acetate co-treated with nickel chloride] results in increased positive regulation of reactive oxygen species biosynthetic process, in Monocytes, Cell Line, Tumor (PMID 24158569)
- Cycloheximide promotes the reaction [nickel chloride affects positive regulation of vascular endothelial growth factor production], in Human Umbilical Vein Endothelial Cells, Cells, Cultured (PMID 8537383)
- nickel chloride affects positive regulation of vascular endothelial growth factor production, in Human Umbilical Vein Endothelial Cells, Cells, Cultured (PMID 8537383)
- Acetylcysteine inhibits the reaction [cobaltous chloride promotes the reaction [nickel chloride results in increased reactive oxygen species biosynthetic process]], in Lung, Cell Line (PMID 22172632)
- Acetylcysteine inhibits the reaction [nickel chloride promotes the reaction [cobaltous chloride results in increased reactive oxygen species biosynthetic process]], in Lung, Cell Line (PMID 22172632)
- Acetylcysteine inhibits the reaction [nickel chloride results in increased reactive oxygen species biosynthetic process], in Bronchi, Epithelial Cells, Cell Line, Transformed (PMID 22648416)
- Acetylcysteine inhibits the reaction [nickel chloride results in increased reactive oxygen species biosynthetic process], in Lung, Cell Line (PMID 22172632)
- Butylated Hydroxytoluene inhibits the reaction [nickel chloride results in increased reactive oxygen species biosynthetic process], in Lymphocytes (PMID 28774209)
- chromous chloride affects the reaction [nickel chloride results in increased reactive oxygen species biosynthetic process], in Hep G2 Cells (PMID 30389395)
- cobaltous chloride promotes the reaction [nickel chloride results in increased reactive oxygen species biosynthetic process], in Lung, Cell Line (PMID 22172632)
- nickel chloride affects the reaction [chromous chloride results in increased reactive oxygen species biosynthetic process], in Hep G2 Cells (PMID 30389395)
- nickel chloride promotes the reaction [cobaltous chloride results in increased reactive oxygen species biosynthetic process], in Lung, Cell Line (PMID 22172632)
- [nickel chloride results in increased expression of and results in increased activity of SOD1 protein] which results in decreased reactive oxygen species biosynthetic process, in Bronchi, Epithelial Cells, Cell Line (PMID 26962057)
- nickel chloride results in increased reactive oxygen species biosynthetic process, in Bronchi, Epithelial Cells, Cell Line, Transformed (PMID 22648416)
- nickel chloride results in increased reactive oxygen species biosynthetic process, in Lung, Cell Line (PMID 22172632)
- nickel chloride results in increased reactive oxygen species biosynthetic process, in Gingiva, Fibroblasts, Cells, Cultured (PMID 22770624)
- nickel chloride results in increased reactive oxygen species biosynthetic process, in Tooth, Periodontal Ligament, Cells, Cultured (PMID 22770624)
- nickel chloride results in increased reactive oxygen species biosynthetic process, in Hep G2 Cells (PMID 30389395)
- nickel chloride results in increased reactive oxygen species biosynthetic process, in Lymphocytes (PMID 28774209)
- [Resveratrol co-treated with ferulic acid co-treated with Phloretin] inhibits the reaction [nickel chloride results in increased reactive oxygen species biosynthetic process], in Gingiva, Fibroblasts, Cells, Cultured (PMID 22770624)
- [Resveratrol co-treated with ferulic acid co-treated with tetrahydrocurcumin] inhibits the reaction [nickel chloride results in increased reactive oxygen species biosynthetic process], in Gingiva, Fibroblasts, Cells, Cultured (PMID 22770624)
- [tetrahydrocurcumin co-treated with ferulic acid co-treated with Phloretin] inhibits the reaction [nickel chloride results in increased reactive oxygen species biosynthetic process], in Gingiva, Fibroblasts, Cells, Cultured (PMID 22770624)
- Acetylcysteine inhibits the reaction [[[nickel chloride results in increased abundance of Nickel] which affects reactive oxygen species metabolic process] which results in increased abundance of Reactive Oxygen Species], in Bronchi, Epithelial Cells, Cell Line, Intracellular Space (PMID 31943712)
- [nickel chloride results in increased abundance of Nickel] which affects reactive oxygen species metabolic process, in Bronchi, Epithelial Cells, Cell Line, Intracellular Space (PMID 31943712)
- [[nickel chloride results in increased abundance of Nickel] which affects reactive oxygen species metabolic process] which results in increased abundance of Reactive Oxygen Species, in Bronchi, Epithelial Cells, Cell Line, Intracellular Space (PMID 31943712)
- Resveratrol inhibits the reaction [[[nickel chloride results in increased abundance of Nickel] which affects reactive oxygen species metabolic process] which results in increased abundance of Reactive Oxygen Species], in Bronchi, Epithelial Cells, Cell Line, Intracellular Space (PMID 31943712)
- [nickel chloride co-treated with Metformin] affects regulation of histone acetylation, in Lung, Bronchi, Epithelial Cells, Cell Line (PMID 38050843)
- Butylated Hydroxytoluene inhibits the reaction [nickel chloride results in decreased regulation of membrane potential], in Lymphocytes (PMID 28774209)
- Cyclosporine inhibits the reaction [nickel chloride results in decreased regulation of membrane potential], in Lymphocytes (PMID 28774209)
- nickel chloride results in decreased regulation of membrane potential, in Lymphocytes (PMID 28774209)
- Acetylcysteine inhibits the reaction [nickel chloride affects regulation of mitochondrial membrane potential], in Bronchi, Epithelial Cells, Cell Line, Transformed (PMID 22648416)
- nickel chloride affects regulation of mitochondrial membrane potential, in Bronchi, Epithelial Cells, Cell Line, Transformed (PMID 22648416)
- ABCB1 protein inhibits the reaction [nickel chloride affects response to toxic substance], in Madin Darby Canine Kidney Cells (PMID 24448832)
- [nickel chloride results in increased sulfur compound metabolic process] which results in decreased abundance of Sulfhydryl Compounds, in Skin, Fibroblasts, Cells, Cultured (PMID 30055191)
- sodium bisulfide inhibits the reaction [nickel chloride results in increased sulfur compound metabolic process], in Skin, Fibroblasts, Cells, Cultured (PMID 30055191)
- sodium bisulfide inhibits the reaction [[nickel chloride results in increased sulfur compound metabolic process] which results in decreased abundance of Sulfhydryl Compounds], in Skin, Fibroblasts, Cells, Cultured (PMID 30055191)
- chromous chloride affects the reaction [nickel chloride results in decreased superoxide dismutase activity], in Hep G2 Cells (PMID 30389395)
- nickel chloride affects the reaction [chromous chloride results in decreased superoxide dismutase activity], in Hep G2 Cells (PMID 30389395)
